harmalol
Cavia porcellus, Comparative Toxicogenomics Database, MeSH C007904

Interactions in context:
- harmalol inhibits the reaction [Tetrachlorodibenzodioxin promotes the reaction [AHR protein binds to ARNT protein]] (PMID 22037238)
- harmalol inhibits the reaction [Tetrachlorodibenzodioxin results in increased activity of AHR protein] (PMID 22037238)
